MNXR148609: reaction in the MetaNetX namespace

Reaction: 4-hydroxy-2-oxopentanoic acid (MNXM1364819) + CO2 (MNXM13) = (Z)-5-oxohex-2-enedioate (MNXM1371230) + 2 H(+) (MNXM1) + H2O (WATER)
Mass and charge balanced.
EC numbers: 4.1.1.-

The same reaction in each source database:
- KEGG R04223: gamma-Oxalocrotonate + H2O <=> 4-Hydroxy-2-oxopentanoate + CO2
